MNXR191625: nitronate monooxygenase

Reaction: nitrite (MNXM107) + 3-oxopropanoate (MNXM1368841) + [unspecified degradation products] (MNXM9214) = propionate 3-nitronate (MNXM1108028) + O2 (MNXM735438)
Not balanced or not checked.
Compounds:
- nitrite (MNXM107; chebi:16301), NO2, charge -1, SMILES O=N[O-]
- 3-oxopropanoate (MNXM1368841; chebi:33190), C3H3O3, charge -1, SMILES O=CCC(=O)[O-]
- [unspecified degradation products] (MNXM9214; metacycM:Unspecified-Degradation-Products)
- propionate 3-nitronate (MNXM1108028; chebi:136067), C3H4NO4, charge -1, SMILES O=C([O-])CC=[N+]([O-])O
- O2 (MNXM735438; chebi:15379), O2, charge 0, SMILES O=O
EC numbers: 1.13.12.16 (nitronate monooxygenase)

The same reaction in each source database:
- MetaCyc RXN-16322: 3-aci-nitropropanoate + dioxygen => 3-oxopropanoate + nitrite + [unspecified degradation products]
